EC 6.3.5.3: phosphoribosylformylglycinamidine synthase

Other names: FGAM synthase; FGAM synthetase; FGAR amidotransferase; FGARAT; formylglycinamide ribotide amidotransferase; phosphoribosylformylglycinamidine synthetase
Class: Ligases (EC 6.-.-.-) > Forming carbon-nitrogen bonds (EC 6.3.-.-) > Carbon--nitrogen ligases with glutamine as amido-N-donor (EC 6.3.5.-)
Reaction catalysed:
- N(2)-formyl-N(1)-(5-phospho-beta-D-ribosyl)glycinamide + L-glutamine + ATP + H2O = 2-formamido-N(1)-(5-O-phospho-beta-D-ribosyl)acetamidine + L-glutamate + ADP + phosphate + H(+)
Rhea reactions: N(2)-formyl-N(1)-(5-phospho-beta-D-ribosyl)glycinamide + L-glutamine + ATP + H2O = 2-formamido-N(1)-(5-O-phospho-beta-D-ribosyl)acetamidine + L-glutamate + ADP + phosphate + H(+) (RHEA:17129)
Pathways recorded on its proteins:
- Purine metabolism; IMP biosynthesis via de novo pathway; 5-amino-1-(5-phospho-D-ribosyl)imidazole from N(2)-formyl-N(1)-(5-phospho-D-ribosyl)glycinamide (531)

Swiss-Prot proteins (531 in 358 organisms):
- Acaryochloris marina (strain MBIC 11017): purL (B0C6R3), purQ (B0C7S1)
- Acidiphilium cryptum (strain JF-5): purL (A5G1X4)
- Agrobacterium fabrum (strain C58 / ATCC 33970) (Agrobacterium tumefaciens (strain C58)): purL (Q8UEB0)
- Aliivibrio fischeri (strain ATCC 700601 / ES114) (Vibrio fischeri): purL (Q5E749)
- Alkaliphilus metalliredigens (strain QYMF): purL (A6TLS3), purQ (A6TLS2)
- Anaeromyxobacter dehalogenans (strain 2CP-C): purL (Q2IHC1), purQ (Q2IG97)
- Anaeromyxobacter dehalogenans (strain ATCC BAA-258 / DSM 21875 / 2CP-1): purL (B8JBS8)
- Anaeromyxobacter sp. (strain Fw109-5): purL (A7HIJ4)
- Anaeromyxobacter sp. (strain K): purL (B4UIX7)
- Anoxybacillus flavithermus (strain DSM 21510 / WK1): purL (B7GFT8), purQ (B7GFT7)
- Aquifex aeolicus (strain VF5): purL (O67691), purQ (O67190)
- Arabidopsis thaliana (Mouse-ear cress): At1g74260 (Q9M8D3)
- Archaeoglobus fulgidus (strain ATCC 49558 / DSM 4304 / JCM 9628 / NBRC 100126 / VC-16): purL (O28339), purQ (O29008), purS (O28338)
- Azorhizobium caulinodans (strain ATCC 43989 / DSM 5975 / JCM 20966 / LMG 6465 / NBRC 14845 / NCIMB 13405 / ORS 571): purL (A8I8B0)
- Bacillus anthracis: purL (Q81ZH2), purQ (Q81ZH3)
- Bacillus anthracis (strain A0248): purL (C3PBN0), purQ (C3PBM9)
- Bacillus anthracis (strain CDC 684 / NRRL 3495): purL (C3L532), purQ (C3L531)
- Bacillus cereus (strain 03BB102): purL (C1EV63), purQ (C1EV62)
- Bacillus cereus (strain AH187): purL (B7HS32), purQ (B7HS31)
- Bacillus cereus (strain AH820): purL (B7JM85), purQ (B7JM84)
- Bacillus cereus (strain ATCC 10987 / NRS 248): purL (Q73EN5), purQ (Q73EN6)
- Bacillus cereus (strain ATCC 14579 / DSM 31 / CCUG 7414 / JCM 2152 / NBRC 15305 / NCIMB 9373 / NCTC 2599 / NRRL B-3711): purL (Q81IQ3), purQ (Q81IQ4)
- Bacillus cereus (strain B4264): purL (B7H4T6), purQ (B7H4T5)
- Bacillus cereus (strain G9842): purL (B7IUV3), purQ (B7IUV2)
- Bacillus cereus (strain Q1): purL (B9J1K5), purQ (B9J1K4)
- Bacillus cereus (strain ZK / E33L): purL (Q63GT3), purQ (Q63GT4)
- Bacillus cytotoxicus (strain DSM 22905 / CIP 110041 / 391-98 / NVH 391-98): purL (A7GKH8), purQ (A7GKH7)
- Bacillus licheniformis (strain ATCC 14580 / DSM 13 / JCM 2505 / CCUG 7422 / NBRC 12200 / NCIMB 9375 / NCTC 10341 / NRRL NRS-1264 / Gibson 46): purL (Q65MS8), purQ (Q65MS9)
- Bacillus mycoides (strain KBAB4) (Bacillus weihenstephanensis): purL (A9VRF1), purQ (A9VRF0)
- Bacillus pumilus (strain SAFR-032): purL (A8FAM7), purQ (A8FAM6)
- Bacillus subtilis (strain 168): purL (P12042), purQ (P12041), purS (P12049)
- Bacillus thuringiensis (strain Al Hakam): purL (A0R8Z6), purQ (A0R8Z5)
- Bacillus thuringiensis subsp. konkukian (strain 97-27): purL (Q6HPA4), purQ (Q6HPA5)
- Bacillus velezensis (strain DSM 23117 / BGSC 10A6 / LMG 26770 / FZB42) (Bacillus amyloliquefaciens subsp. plantarum): purL (A7Z249), purQ (A7Z248)
- Bartonella bacilliformis (strain ATCC 35685 / KC583 / Herrer 020/F12,63): purL (A1UT47)
- Bartonella henselae (strain ATCC 49882 / DSM 28221 / CCUG 30454 / Houston 1) (Rochalimaea henselae): purL (Q6G335), purQ (Q6G336)
- Bartonella quintana (strain Toulouse) (Rochalimaea quintana): purL (Q6FZI9), purQ (Q6FZJ0)
- Bartonella tribocorum (strain DSM 28219 / CCUG 45778 / CIP 105476 / IBS 506): purL (A9IVH5)
- Beijerinckia indica subsp. indica (strain ATCC 9039 / DSM 1715 / NCIMB 8712): purL (B2IC83)
- Bradyrhizobium diazoefficiens (strain JCM 10833 / BCRC 13528 / IAM 13628 / NBRC 14792 / USDA 110): purL (Q89IC0), purQ (Q89IB6)
- Bradyrhizobium sp. (strain BTAi1 / ATCC BAA-1182): purL (A5EMI1)
- Bradyrhizobium sp. (strain ORS 278): purL (A4YRR9)
- Brevibacillus brevis (strain 47 / JCM 6285 / NBRC 100599): purQ (C0ZKC5)
- Brucella abortus (strain 2308): purL (Q2YNG6), purQ (Q2YNG3)
- Brucella abortus (strain S19): purL (B2S573)
- Brucella abortus biovar 1 (strain 9-941): purL (Q57DR8), purQ (Q57DR5)
- Brucella anthropi (strain ATCC 49188 / DSM 6882 / CCUG 24695 / JCM 21032 / LMG 3331 / NBRC 15819 / NCTC 12168 / Alc 37) (Ochrobactrum anthropi): purL (A6X1J9)
- Brucella canis (strain ATCC 23365 / NCTC 10854 / RM-666): purL (A9MAL4)
- Brucella melitensis biotype 1 (strain ATCC 23456 / CCUG 17765 / NCTC 10094 / 16M): purL (Q8YGN1), purQ (Q8YGN4)
- Brucella melitensis biotype 2 (strain ATCC 23457): purL (C0RIH1)
- Brucella ovis (strain ATCC 25840 / 63/290 / NCTC 10512): purL (A5VQ15)
- Brucella suis (strain ATCC 23445 / NCTC 10510): purL (B0CLG4)
- Brucella suis biovar 1 (strain 1330): purL (Q8G183), purQ (Q8G180)
- Caenorhabditis elegans: pfas-1 (Q19311)
- Caldanaerobacter subterraneus subsp. tengcongensis (strain DSM 15242 / JCM 11007 / NBRC 100824 / MB4) (Thermoanaerobacter tengcongensis): purL (Q8RBK5), purQ (Q8RBK6)
- Caldivirga maquilingensis (strain ATCC 700844 / DSM 13496 / JCM 10307 / IC-167): purL (A8MCK2)
- Campylobacter concisus (strain 13826): purL (A8Z6J5)
- Campylobacter curvus (strain 525.92): purL (A7GYY9)
- Campylobacter hominis (strain ATCC BAA-381 / DSM 21671 / CCUG 45161 / LMG 19568 / NCTC 13146 / CH001A): purL (A7I157)
- Campylobacter jejuni (strain RM1221): purL (Q5HUK4)
- Campylobacter jejuni subsp. doylei (strain ATCC BAA-1458 / RM4099 / 269.97): purL (A7H373)
- Campylobacter jejuni subsp. jejuni serotype O:2 (strain ATCC 700819 / NCTC 11168): purL (Q9PNY0), purQ (Q9PHZ7)
- Campylobacter jejuni subsp. jejuni serotype O:23/36 (strain 81-176): purL (A1VZU6)
- Campylobacter jejuni subsp. jejuni serotype O:6 (strain 81116 / NCTC 11828): purL (A8FM09)
- Campylobacter lari (strain RM2100 / D67 / ATCC BAA-1060): purL (B9KFP6)
- Carboxydothermus hydrogenoformans (strain ATCC BAA-161 / DSM 6008 / Z-2901): purL (Q3AD64), purQ (Q3AD65)
- Caulobacter vibrioides (strain ATCC 19089 / CIP 103742 / CB 15) (Caulobacter crescentus): purL (Q9A5F0), purQ (Q9A5F3)
- Cereibacter sphaeroides (strain ATCC 17023 / DSM 158 / JCM 6121 / CCUG 31486 / LMG 2827 / NBRC 12203 / NCIMB 8253 / ATH 2.4.1.) (Rhodobacter sphaeroides): purL (Q3J273), purQ (Q3J4K2)
- Cereibacter sphaeroides (strain ATCC 17025 / ATH 2.4.3) (Rhodobacter sphaeroides): purL (A4WQY3)
- Cereibacter sphaeroides (strain KD131 / KCTC 12085) (Rhodobacter sphaeroides): purL (B9KSY5)
- Chelativorans sp. (strain BNC1): purL (Q11IV2), purQ (Q11IV0)
- Chlorobaculum parvum (strain DSM 263 / NCIMB 8327) (Chlorobium vibrioforme subsp. thiosulfatophilum): purQ (B3QMT1)
- Chlorobaculum tepidum (strain ATCC 49652 / DSM 12025 / NBRC 103806 / TLS) (Chlorobium tepidum): purL (Q8KD17), purQ (Q8KCS5)
- Chlorobium chlorochromatii (strain CaD3): purL (Q3ARU4), purQ (Q3AS25)
- Chlorobium luteolum (strain DSM 273 / BCRC 81028 / 2530) (Pelodictyon luteolum): purL (Q3B3Y0), purQ (Q3B397)
- Colwellia psychrerythraea (strain 34H / ATCC BAA-681) (Vibrio psychroerythus): purL (Q47XX7)
- Corynebacterium ammoniagenes (Brevibacterium ammoniagenes): purL (Q9RHW9), purQ (Q9RHX0)
- Corynebacterium aurimucosum (strain ATCC 700975 / DSM 44827 / CIP 107346 / CN-1) (Corynebacterium nigricans): purL (C3PIW7)
- Corynebacterium efficiens (strain DSM 44549 / YS-314 / AJ 12310 / JCM 11189 / NBRC 100395): purL (Q8FMM3), purQ (Q8FMM2)
- Corynebacterium glutamicum (strain ATCC 13032 / DSM 20300 / JCM 1318 / BCRC 11384 / CCUG 27702 / LMG 3730 / NBRC 12168 / NCIMB 10025 / NRRL B-2784 / 534): purL (Q8NMI5), purQ (Q8NMI4)
- Corynebacterium glutamicum (strain R): purL (A4QGY6)
- Corynebacterium jeikeium (strain K411): purL (Q4JXF0), purQ (Q4JXF1)
- Cutibacterium acnes (strain DSM 16379 / KPA171202) (Propionibacterium acnes): purL (Q6A6C0), purQ (Q6A6B0)
- Cyanothece sp. (strain PCC 7425 / ATCC 29141): purL (B8HRP1)
- Dehalococcoides mccartyi (strain ATCC BAA-2266 / KCTC 15142 / 195) (Dehalococcoides ethenogenes (strain 195)): purQ (Q3Z9H5)
- Deinococcus geothermalis (strain DSM 11300 / CIP 105573 / AG-3a): purQ (Q1J2B6)
- Deinococcus radiodurans (strain ATCC 13939 / DSM 20539 / JCM 16871 / CCUG 27074 / LMG 4051 / NBRC 15346 / NCIMB 9279 / VKM B-1422 / R1): purL (Q9RXT4), purQ (Q9RXT3)
- Dictyostelium discoideum (Social amoeba): purL (Q54JC8)
- Drosophila melanogaster (Fruit fly): Pfas (P35421)
- Enterococcus faecalis (strain ATCC 700802 / V583): purL (Q833Y9), purQ (Q833Y8)
- Erythrobacter litoralis (strain HTCC2594): purL (Q2NAT8)
- Escherichia coli (strain K12): purL (P15254)
- Escherichia coli (strain UTI89 / UPEC): purL (Q1R8H7)
- Escherichia coli O157:H7: purL (Q8XA46)
- Escherichia coli O6:H1 (strain CFT073 / ATCC 700928 / UPEC): purL (Q8FF26)
- Escherichia coli O6:K15:H31 (strain 536 / UPEC): purL (Q0TET1)
- Exiguobacterium artemiae (strain DSM 17290 / CCUG 55495 / CIP 109462 / JCM 13490 / 255-15) (Exiguobacterium sibiricum): purQ (B1YJ04)
- Exiguobacterium sp. (strain ATCC BAA-1283 / AT1b): purL (C4L299), purQ (C4L298)
- Frankia casuarinae (strain DSM 45818 / CECT 9043 / HFP020203 / CcI3): purL (Q2J4M9), purQ (Q2J4N0)
- Geobacillus kaustophilus (strain HTA426): purL (Q5L3D2), purQ (Q5L3D3)
- Geobacillus sp. (strain WCH70): purL (C5D4I0), purQ (C5D4H9)
- Geobacillus thermodenitrificans (strain NG80-2): purL (A4IJX3), purQ (A4IJX2)
- Gillisella ampelina (strain ATCC BAA-846 / DSM 112012 / S4) (Agrobacterium vitis): purL (B9JVW2)
- Gloeobacter violaceus (strain ATCC 29082 / PCC 7421): purL (Q7NIR9), purQ (Q7NL01)
- Gluconobacter oxydans (strain 621H) (Gluconobacter suboxydans): purL (Q5FNL0), purQ (Q5FNL1)
- Granulibacter bethesdensis (strain ATCC BAA-1260 / CGDNIH1): purL (Q0BRI4)
- Haemophilus influenzae (strain 86-028NP): purL (Q4QME6)
- Haemophilus influenzae (strain ATCC 51907 / DSM 11121 / KW20 / Rd): purL (P43847)
- Hahella chejuensis (strain KCTC 2396): purL (Q2SK05)
- Halalkalibacterium halodurans (strain ATCC BAA-125 / DSM 18197 / FERM 7344 / JCM 9153 / C-125) (Bacillus halodurans): purL (Q9KF57), purQ (Q9KF58)
- Haloarcula marismortui (strain ATCC 43049 / DSM 3752 / JCM 8966 / VKM B-1809) (Halobacterium marismortui): purL (Q5V2D3)
- Halobacterium salinarum (strain ATCC 29341 / DSM 671 / R1): purL (B0R4B5)
- Halobacterium salinarum (strain ATCC 700922 / JCM 11081 / NRC-1) (Halobacterium halobium): purL (Q9HR49), purQ (Q9HNU2)
- Haloquadratum walsbyi (strain DSM 16790 / HBSQ001): purL (Q18JI5), purQ (Q18FM4)
- Halorubrum lacusprofundi (strain ATCC 49239 / DSM 5036 / JCM 8891 / ACAM 34): purL (B9LT08)
- Helicobacter hepaticus (strain ATCC 51449 / 3B1): purL (Q7VF52), purQ (Q7VFQ4)
- Histophilus somni (strain 129Pt) (Haemophilus somnus): purL (Q0I5H4)
- Homo sapiens (Human): PFAS (O15067)
- Idiomarina loihiensis (strain ATCC BAA-735 / DSM 15497 / L2-TR): purL (Q5QWY0)
- Ignicoccus hospitalis (strain KIN4/I / DSM 18386 / JCM 14125): purL (A8ABX6)
- Jannaschia sp. (strain CCS1): purL (Q28QC2), purQ (Q28PA2)
- Koribacter versatilis (strain Ellin345): purQ (Q1IPG4)
- Lacticaseibacillus casei (Lactobacillus casei): purL (P35852), purQ (P35851)
- Lacticaseibacillus casei (strain BL23) (Lactobacillus casei): purQ (B3WF98)
- Lacticaseibacillus paracasei (strain ATCC 334 / BCRC 17002 / CCUG 31169 / CIP 107868 / KCTC 3260 / NRRL B-441) (Lactobacillus paracasei): purL (Q037U9), purQ (Q037U8)
- Lactiplantibacillus plantarum (strain ATCC BAA-793 / NCIMB 8826 / WCFS1) (Lactobacillus plantarum): purL (Q88U25), purQ (Q88U24)
- Lactobacillus acidophilus (strain ATCC 700396 / NCK56 / N2 / NCFM): purL (Q5FIV1), purQ (Q5FIV0)
- Lactobacillus delbrueckii subsp. bulgaricus (strain ATCC 11842 / DSM 20081 / BCRC 10696 / JCM 1002 / NBRC 13953 / NCIMB 11778 / NCTC 12712 / WDCM 00102 / Lb 14): purL (Q1G9F8), purQ (Q1G9F7)
- Lactobacillus delbrueckii subsp. bulgaricus (strain ATCC BAA-365 / Lb-18): purL (Q049L7)
- Lactobacillus helveticus (strain DPC 4571): purL (A8YW85)
- Lactococcus lactis subsp. cremoris (Streptococcus cremoris): purL (Q9ZB06), purQ (Q9ZB07)
- Lactococcus lactis subsp. cremoris (strain MG1363): purL (A2RJW3)
- Lactococcus lactis subsp. cremoris (strain SK11): purL (Q02Y55)
- Lactococcus lactis subsp. lactis (strain IL1403) (Streptococcus lactis): purL (Q9CFE8), purQ (Q9CFE7)
- Latilactobacillus sakei subsp. sakei (strain 23K) (Lactobacillus sakei subsp. sakei): purL (Q38XW7), purQ (Q38XW8)
- Leifsonia xyli subsp. xyli (strain CTCB07): purL (Q6ACC3), purQ (Q6ACD4)
- Leptospira biflexa serovar Patoc (strain Patoc 1 / ATCC 23582 / Paris): purL (B0ST16)
- Leptospira biflexa serovar Patoc (strain Patoc 1 / Ames): purL (B0SB88)
- Leptospira borgpetersenii serovar Hardjo-bovis (strain JB197): purL (Q04QS4)
- Leptospira borgpetersenii serovar Hardjo-bovis (strain L550): purL (Q053V5)
- Leptospira interrogans serogroup Icterohaemorrhagiae serovar Lai (strain 56601): purL (Q8F6I3), purQ (Q8F0I2)
- Leptospira interrogans serogroup Icterohaemorrhagiae serovar copenhageni (strain Fiocruz L1-130): purL (Q72PR5), purQ (Q72UH6)
- Leuconostoc mesenteroides subsp. mesenteroides (strain ATCC 8293 / DSM 20343 / BCRC 11652 / CCM 1803 / JCM 6124 / NCDO 523 / NBRC 100496 / NCIMB 8023 / NCTC 12954 / NRRL B-1118 / 37Y): purL (Q03Y89)
- Ligilactobacillus salivarius (strain UCC118) (Lactobacillus salivarius): purL (Q1WU59), purQ (Q1WU60)
- Limosilactobacillus fermentum (strain NBRC 3956 / LMG 18251) (Lactobacillus fermentum): purL (B2GF74), purQ (B2GF73)
- Limosilactobacillus reuteri (strain DSM 20016) (Lactobacillus reuteri): purL (A5VHT8), purQ (A5VHT7)
- Limosilactobacillus reuteri subsp. reuteri (strain JCM 1112) (Lactobacillus reuteri): purL (B2G5B8), purQ (B2G5B7)
- Listeria innocua serovar 6a (strain ATCC BAA-680 / CLIP 11262): purL (Q92AN9), purQ (Q92AN8)
- Listeria monocytogenes serotype 4a (strain HCC23): purL (B8DDY8), purQ (B8DDY7)
- Listeria monocytogenes serotype 4b (strain CLIP80459): purL (C1KW68), purQ (C1KW69)
- Listeria monocytogenes serotype 4b (strain F2365): purL (Q71YP9), purQ (Q71YP8)
- Listeria monocytogenes serovar 1/2a (strain ATCC BAA-679 / EGD-e): purL (Q8Y6C1), purQ (Q8Y6C0)
- Listeria welshimeri serovar 6b (strain ATCC 35897 / DSM 20650 / CCUG 15529 / CIP 8149 / NCTC 11857 / SLCC 5334 / V8): purL (A0AJM3), purQ (A0AJM4)
- Lysinibacillus sphaericus (strain C3-41): purQ (B1HTV3)
- Macrococcoides caseolyticum (strain JCSC5402) (Macrococcus caseolyticus): purL (B9EAY8)
- Mannheimia succiniciproducens (strain KCTC 0769BP / MBEL55E): purL (Q65RJ7)
- Mesorhizobium japonicum (strain LMG 29417 / CECT 9101 / MAFF 303099) (Mesorhizobium loti (strain MAFF 303099)): purL (Q98NN7), purQ (Q98NN0)
- Metallosphaera sedula (strain ATCC 51363 / DSM 5348 / JCM 9185 / NBRC 15509 / TH2): purL (A4YI68)
- Methanobrevibacter smithii (strain ATCC 35061 / DSM 861 / OCM 144 / PS): purL (A5UMW9)
- Methanocaldococcus jannaschii (strain ATCC 43067 / DSM 2661 / JAL-1 / JCM 10045 / NBRC 100440) (Methanococcus jannaschii): purL (Q58660), purQ (Q59042), purS (Q58988)
- Methanococcus aeolicus (strain ATCC BAA-1280 / DSM 17508 / OCM 812 / Nankai-3): purL (A6UX13)
- Methanococcus maripaludis (strain C5 / ATCC BAA-1333): purQ (A4G010)
- Methanococcus maripaludis (strain C7 / ATCC BAA-1331): purQ (A6VIG8)
- Methanococcus maripaludis (strain DSM 14266 / JCM 13030 / NBRC 101832 / S2 / LL): purQ (Q6M0U0)
- Methanopyrus kandleri (strain AV19 / DSM 6324 / JCM 9639 / NBRC 100938): purL (Q8TY09), purQ (Q8TX85)
- Methanosarcina acetivorans (strain ATCC 35395 / DSM 2834 / JCM 12185 / C2A): purL (Q8TIT6), purQ (Q8TPF0)
- Methanosarcina barkeri (strain Fusaro / DSM 804): purL (Q46F25), purQ (Q468N4)
- Methanosarcina mazei (strain ATCC BAA-159 / DSM 3647 / Goe1 / Go1 / JCM 11833 / OCM 88) (Methanosarcina frisia): purL (Q8PYK1), purQ (Q8PTB0)
- Methanosphaera stadtmanae (strain ATCC 43021 / DSM 3091 / JCM 11832 / MCB-3): purL (Q2NEB6), purQ (Q2NF29)
- Methanothermobacter marburgensis (strain ATCC BAA-927 / DSM 2133 / JCM 14651 / NBRC 100331 / OCM 82 / Marburg) (Methanobacterium thermoautotrophicum): purL (P26500)
- Methanothermobacter thermautotrophicus (strain ATCC 29096 / DSM 1053 / JCM 10044 / NBRC 100330 / Delta H) (Methanobacterium thermoautotrophicum): purL (O27427), purQ (O26270), purS (O26271)
- Methanothrix thermoacetophila (strain DSM 6194 / JCM 14653 / NBRC 101360 / PT) (Methanosaeta thermophila): purL (A0B5C7), purQ (A0B5C6)
- Methylobacillus flagellatus (strain ATCC 51484 / DSM 6875 / VKM B-1610 / KT): purL (Q1H2I8)
- Methylocella silvestris (strain DSM 15510 / CIP 108128 / LMG 27833 / NCIMB 13906 / BL2): purL (B8EPE8)
- Moorella thermoacetica (strain ATCC 39073 / JCM 9320): purL (Q2RGU5), purQ (Q2RGU4)
- Mus musculus (Mouse): Pfas (Q5SUR0)
- Mycobacterium avium (strain 104): purL (A0QAT1)
- Mycobacterium bovis (strain ATCC BAA-935 / AF2122/97): purL (P0A5T9), purQ (P65903)
- Mycobacterium bovis (strain BCG / Pasteur 1173P2): purL (A1KGT6)
- Mycobacterium bovis (strain BCG / Tokyo 172 / ATCC 35737 / TMC 1019): purL (C1ALD8)
- Mycobacterium leprae (strain Br4923): purL (B8ZSV5)
- Mycobacterium leprae (strain TN): purL (Q50023), purQ (O05756), ML2219.1 (O05755)
- Mycobacterium tuberculosis (strain ATCC 25177 / H37Ra): purL (A5U0J2)
- Mycobacterium tuberculosis (strain ATCC 25618 / H37Rv): purL (P9WHL7), purQ (P9WHL5)
- Mycobacterium tuberculosis (strain CDC 1551 / Oshkosh): purL (P9WHL6), purQ (P9WHL4)
- Mycobacteroides abscessus (strain ATCC 19977 / DSM 44196 / CCUG 20993 / CIP 104536 / JCM 13569 / NCTC 13031 / TMC 1543 / L948) (Mycobacterium abscessus): purL (B1MHY1)
- Mycolicibacterium gilvum (strain PYR-GCK) (Mycobacterium gilvum (strain PYR-GCK)): purL (A4T7J3)
- Mycolicibacterium paratuberculosis (strain ATCC BAA-968 / K-10) (Mycobacterium paratuberculosis): purL (Q743F0), purQ (Q743F9)
- Mycolicibacterium vanbaalenii (strain DSM 7251 / JCM 13017 / BCRC 16820 / KCTC 9966 / NRRL B-24157 / PYR-1) (Mycobacterium vanbaalenii): purL (A1TFE0)
- Myxococcus xanthus (strain DK1622): purL (Q1D9V4)
- Natronomonas pharaonis (strain ATCC 35678 / DSM 2160 / CIP 103997 / JCM 8858 / NBRC 14720 / NCIMB 2260 / Gabara) (Halobacterium pharaonis): purL (Q3IQL3), purQ (Q3IMR2)
- Neisseria gonorrhoeae (strain ATCC 700825 / FA 1090): purL (Q5F7J4)
- Neisseria meningitidis serogroup A / serotype 4A (strain DSM 15465 / Z2491): purL (Q9JWC5)
- Neisseria meningitidis serogroup B (strain ATCC BAA-335 / MC58): purL (Q9JXK5)
- Nitratiruptor sp. (strain SB155-2): purL (A6Q3E8)
- Nitrobacter hamburgensis (strain DSM 10229 / NCIMB 13809 / X14): purL (Q1QMU2), purQ (Q1QMU3)
- Nitrobacter winogradskyi (strain ATCC 25391 / DSM 10237 / CIP 104748 / NCIMB 11846 / Nb-255): purL (Q3ST22), purQ (Q3ST24)
- Nocardia farcinica (strain IFM 10152): purL (Q5Z2C3), purQ (Q5Z2C8)
- Nocardioides sp. (strain ATCC BAA-499 / JS614): purL (A1SPT8)
- Nostoc punctiforme (strain ATCC 29133 / PCC 73102): purL (B2IU46)
- Nostoc sp. (strain PCC 7120 / SAG 25.82 / UTEX 2576): purL (Q8YR06), purQ (Q8YU79)
- Novosphingobium aromaticivorans (strain ATCC 700278 / DSM 12444 / CCUG 56034 / CIP 105152 / NBRC 16084 / F199): purL (Q2G630), purQ (Q2G9J6)
- Oceanobacillus iheyensis (strain DSM 14371 / CIP 107618 / JCM 11309 / KCTC 3954 / HTE831): purL (Q8ES96), purQ (Q8ES97)
- Paracoccus denitrificans (strain Pd 1222): purL (A1B943)
- Parafrankia sp. (strain EAN1pec): purL (A8LCI3)
- Parasynechococcus marenigrum (strain WH8102): purL (Q7UA92), purQ (Q7U831)
- Parvibaculum lavamentivorans (strain DS-1 / DSM 13023 / NCIMB 13966): purL (A7HWB1)
- Pasteurella multocida (strain Pm70): purL (Q9CLW4)
- Pectobacterium atrosepticum (strain SCRI 1043 / ATCC BAA-672) (Erwinia carotovora subsp. atroseptica): purL (Q6D238)
- Pelagibacter ubique (strain HTCC1062): purL (Q4FLJ4), purQ (Q4FLJ5)
- Petrotoga mobilis (strain DSM 10674 / SJ95): purL (A9BIH4)
- Photobacterium profundum (strain SS9): purL (Q6LU24)
- Photorhabdus laumondii subsp. laumondii (strain DSM 15139 / CIP 105565 / TT01) (Photorhabdus luminescens subsp. laumondii): purL (Q7N1Z4)
- Picrophilus torridus (strain ATCC 700027 / DSM 9790 / JCM 10055 / NBRC 100828 / KAW 2/3): purL (Q6KZR2), purQ (Q6L0V9)
- Prochlorococcus marinus (strain AS9601): purL (A2BNC9)
- Prochlorococcus marinus (strain MIT 9215): purL (A8G1Z0)
- Prochlorococcus marinus (strain MIT 9301): purL (A3PA50)
- Prochlorococcus marinus (strain MIT 9303): purL (A2C5J9)
- Prochlorococcus marinus (strain MIT 9312): purL (Q31DI1), purQ (Q31B97)
- Prochlorococcus marinus (strain MIT 9313): purL (Q7V9E5), purQ (Q7V834)
- Prochlorococcus marinus (strain MIT 9515): purL (A2BTV9)
- Prochlorococcus marinus (strain NATL1A): purL (A2BZA6)
- Prochlorococcus marinus (strain NATL2A): purL (Q46I59), purQ (Q46LE9)
- Prochlorococcus marinus (strain SARG / CCMP1375 / SS120): purL (Q7VEK9), purQ (Q7VC88)
- Prochlorococcus marinus subsp. pastoris (strain CCMP1986 / NIES-2087 / MED4): purL (Q7V3R5), purQ (Q7V1S5)
- Pseudoalteromonas atlantica (strain T6c / ATCC BAA-1087): purL (Q15R69)
- Pseudoalteromonas translucida (strain TAC 125): purL (Q3IHZ2)
- Pseudomonas aeruginosa (strain ATCC 15692 / DSM 22644 / CIP 104116 / JCM 14847 / LMG 12228 / 1C / PRS 101 / PAO1): purL (Q9HXN2)
- Pseudomonas fluorescens (strain ATCC BAA-477 / NRRL B-23932 / Pf-5): purL (Q4KHS6)
- Pseudomonas fluorescens (strain Pf0-1): purL (Q3KHL4)
- Pseudomonas putida (strain ATCC 47054 / DSM 6125 / CFBP 8728 / NCIMB 11950 / KT2440): purL (Q88P16)
- Pseudomonas savastanoi pv. phaseolicola (strain 1448A / Race 6) (Pseudomonas syringae pv. phaseolicola (strain 1448A / Race 6)): purL (Q48LX3)
- Pseudomonas syringae pv. syringae (strain B728a): purL (Q4ZX02)
- Pseudomonas syringae pv. tomato (strain ATCC BAA-871 / DC3000): purL (Q886W6)
- Pseudothermotoga lettingae (strain ATCC BAA-301 / DSM 14385 / NBRC 107922 / TMO) (Thermotoga lettingae): purL (A8F8I3), purQ (A8F8I4)
- Pyrobaculum aerophilum (strain ATCC 51768 / DSM 7523 / JCM 9630 / CIP 104966 / NBRC 100827 / IM2): purL (Q8ZZJ7), purQ (Q8ZZJ9)
- Pyrobaculum arsenaticum (strain DSM 13514 / JCM 11321 / PZ6): purL (A4WMV7)
- Pyrobaculum calidifontis (strain DSM 21063 / JCM 11548 / VA1): purL (A3MXD4)
- Pyrobaculum islandicum (strain DSM 4184 / JCM 9189 / GEO3): purL (A1RQQ2)
- Pyrobaculum neutrophilum (strain DSM 2338 / JCM 9278 / NBRC 100436 / V24Sta) (Thermoproteus neutrophilus): purL (B1YBM5)
- Pyrococcus abyssi (strain GE5 / Orsay): purL (Q9UXW6), purQ (Q9UXW5)
- Pyrococcus furiosus (strain ATCC 43587 / DSM 3638 / JCM 8422 / Vc1): purL (Q8U491), purQ (Q8U492)
- Pyrococcus horikoshii (strain ATCC 700860 / DSM 12428 / JCM 9974 / NBRC 100139 / OT-3): purL (O59621), purQ (O59619)
- Ralstonia nicotianae (strain ATCC BAA-1114 / GMI1000) (Ralstonia solanacearum): purL (Q8XYN6)
- Renibacterium salmoninarum (strain ATCC 33209 / DSM 20767 / JCM 11484 / NBRC 15589 / NCIMB 2235): purL (A9WV65)
- Rhizobium etli (strain ATCC 51251 / DSM 11541 / JCM 21823 / NBRC 15573 / CFN 42): purL (Q2K7X0), purQ (Q2K7X5)
- Rhizobium etli (strain CIAT 652): purL (B3PPS1)
- Rhizobium johnstonii (strain DSM 114642 / LMG 32736 / 3841) (Rhizobium leguminosarum bv. viciae): purL (Q1MG23), purQ (Q1MG27)
- Rhizobium leguminosarum bv. trifolii (strain WSM2304): purL (B5ZQU1)
- Rhizobium meliloti (strain 1021) (Ensifer meliloti) (Sinorhizobium meliloti): purL (Q92PH7), purQ (Q92PI1)
- Rhizobium rhizogenes (strain K84 / ATCC BAA-868) (Agrobacterium radiobacter): purL (B9JFQ3)
- Rhodococcus erythropolis (strain PR4 / NBRC 100887): purL (C0ZP44)
- Rhodococcus jostii (strain RHA1): purL (Q0S766), purQ (Q0S774)
- Rhodococcus opacus (strain B4): purL (C1ATA2)
- Rhodopseudomonas palustris (strain ATCC BAA-98 / CGA009): purL (Q6N9F2), purQ (Q6N376)
- Rhodopseudomonas palustris (strain BisA53): purL (Q07R72)
- Rhodopseudomonas palustris (strain BisB18): purL (Q218N3), purQ (Q218N7)
- Rhodopseudomonas palustris (strain BisB5): purL (Q13AA1)
- Rhodopseudomonas palustris (strain HaA2): purL (Q2ITQ2), purQ (Q2ITP9)
- Rhodopseudomonas palustris (strain TIE-1): purL (B3Q7H9)
- Rhodospirillum rubrum (strain ATCC 11170 / ATH 1.1.1 / DSM 467 / LMG 4362 / NCIMB 8255 / S1): purL (Q2RWI3), purQ (Q2RWI2)
- Roseobacter denitrificans (strain ATCC 33942 / OCh 114) (Erythrobacter sp. (strain OCh 114)) (Roseobacter denitrificans): purL (Q163V9), purQ (Q167J3)
- Rubrobacter xylanophilus (strain DSM 9941 / JCM 11954 / NBRC 16129 / PRD-1): purQ (Q1AXB7)
- Ruegeria pomeroyi (strain ATCC 700808 / DSM 15171 / DSS-3) (Silicibacter pomeroyi): purL (Q5LS98), purQ (Q5LS78)
- Ruegeria sp. (strain TM1040) (Silicibacter sp.): purL (Q1GHL5), purQ (Q1GGM0)
- Saccharolobus islandicus (strain L.S.2.15 / Lassen #1) (Sulfolobus islandicus): purL (C3MQF3)
- Saccharolobus islandicus (strain M.14.25 / Kamchatka #1) (Sulfolobus islandicus): purL (C3MW31)
- Saccharolobus islandicus (strain M.16.27) (Sulfolobus islandicus): purL (C3N674)
- Saccharolobus islandicus (strain M.16.4 / Kamchatka #3) (Sulfolobus islandicus): purL (C4KHN7)
- Saccharolobus islandicus (strain Y.G.57.14 / Yellowstone #1) (Sulfolobus islandicus): purL (C3NEN0)
- Saccharolobus islandicus (strain Y.N.15.51 / Yellowstone #2) (Sulfolobus islandicus): purL (C3NH14)
- Saccharolobus solfataricus (strain ATCC 35092 / DSM 1617 / JCM 11322 / P2) (Sulfolobus solfataricus): purL (Q9UX24), purQ (Q9UX21)
- Saccharomyces cerevisiae (strain ATCC 204508 / S288c) (Baker's yeast): ADE6 (P38972)
- Salinibacter ruber (strain DSM 13855 / M31): purL (Q2RZ77), purQ (Q2S567)
- Salmonella choleraesuis (strain SC-B67): purL (Q57LE6)
- Salmonella paratyphi A (strain ATCC 9150 / SARB42): purL (Q5PIG8)
- Salmonella typhi: purL (Q8Z4L6)
- Salmonella typhimurium (strain LT2 / SGSC1412 / ATCC 700720): purL (P74881)
- Schizosaccharomyces pombe (strain 972 / ATCC 24843) (Fission yeast): ade3 (O14228)
- Shewanella denitrificans (strain OS217 / ATCC BAA-1090 / DSM 15013): purL (Q12PR7)
- Shewanella frigidimarina (strain NCIMB 400): purL (Q085S1)
- Shewanella oneidensis (strain ATCC 700550 / JCM 31522 / CIP 106686 / LMG 19005 / NCIMB 14063 / MR-1): purL (Q8EC57)
- Shewanella sp. (strain MR-4): purL (Q0HKU9)
- Shewanella sp. (strain MR-7): purL (Q0HX47)
- Shigella boydii serotype 4 (strain Sb227): purL (Q31XT0)
- Shigella dysenteriae serotype 1 (strain Sd197): purL (Q32D15)
- Shigella sonnei (strain Ss046): purL (Q3YYZ8)
- Shouchella clausii (strain KSM-K16) (Alkalihalobacillus clausii): purL (Q5WJ86), purQ (Q5WJ87)
- Sinorhizobium fredii (strain HH103): purL (Q9KH12)
- Sinorhizobium fredii (strain NBRC 101917 / NGR234): purL (C3MD72)
- Sinorhizobium medicae (strain WSM419) (Ensifer medicae): purL (A6U9L9)
- Sodalis glossinidius (strain morsitans): purL (Q2NS22)
- Sphingopyxis alaskensis (strain DSM 13593 / LMG 18877 / RB2256) (Sphingomonas alaskensis): purQ (Q1GVL0)
- Staphylococcus aureus (strain COL): purL (Q5HH15), purQ (Q5HH16)
- Staphylococcus aureus (strain JH1): purL (A6U0N7)
- Staphylococcus aureus (strain JH9): purL (A5IRV6)
- Staphylococcus aureus (strain MRSA252): purL (Q6GI15), purQ (Q6GI16)
- Staphylococcus aureus (strain MSSA476): purL (Q6GAE4), purQ (Q6GAE5)
- Staphylococcus aureus (strain MW2): purL (Q8NX92), purQ (Q8NX93)
- Staphylococcus aureus (strain Mu3 / ATCC 700698): purL (A7X0W1)
- Staphylococcus aureus (strain Mu50 / ATCC 700699): purL (P65900), purQ (P65904)
- Staphylococcus aureus (strain N315): purL (P65901), purQ (P99166)
- Staphylococcus aureus (strain NCTC 8325 / PS 47): purL (Q2FZJ0), purQ (Q2FZJ1)
- Staphylococcus aureus (strain Newman): purL (A6QFS7)
- Staphylococcus aureus (strain USA300 / TCH1516): purL (A8Z1L1)
- Staphylococcus aureus (strain USA300): purL (Q2FI09), purQ (Q2FI10)
- Staphylococcus aureus (strain bovine RF122 / ET3-1): purL (Q2YX54), purQ (Q2YX55)
- Staphylococcus carnosus (strain TM300): purL (B9DQ38)
- Staphylococcus epidermidis (strain ATCC 12228 / FDA PCI 1200): purL (Q8CPN9), purQ (Q8CPP0)
- Staphylococcus epidermidis (strain ATCC 35984 / DSM 28319 / BCRC 17069 / CCUG 31568 / BM 3577 / RP62A): purL (Q5HQA1), purQ (Q5HQA2)
- Staphylococcus haemolyticus (strain JCSC1435): purL (Q4L578), purQ (Q4L577)
- Staphylococcus saprophyticus subsp. saprophyticus (strain ATCC 15305 / DSM 20229 / NCIMB 8711 / NCTC 7292 / S-41): purL (Q49WJ3), purQ (Q49WJ2)
- Streptomyces avermitilis (strain ATCC 31267 / DSM 46492 / JCM 5070 / NBRC 14893 / NCIMB 12804 / NRRL 8165 / MA-4680): purL (Q82FW4), purQ (Q82FW3)
- Streptomyces coelicolor (strain ATCC BAA-471 / A3(2) / M145): purL (Q9RKK5), purQ (Q9RKK6)
- Sulfolobus acidocaldarius (strain ATCC 33909 / DSM 639 / JCM 8929 / NBRC 15157 / NCIMB 11770): purL (Q4J8F8)
- Sulfurimonas denitrificans (strain ATCC 33889 / DSM 1251) (Thiomicrospira denitrificans (strain ATCC 33889 / DSM 1251)): purL (Q30T55), purQ (Q30TB2)
- Sulfurisphaera tokodaii (strain DSM 16993 / JCM 10545 / NBRC 100140 / 7) (Sulfolobus tokodaii): purL (Q970V6)
- Sulfurovum sp. (strain NBC37-1): purL (A6QAK6)
- Symbiobacterium thermophilum (strain DSM 24528 / JCM 14929 / IAM 14863 / T): purL (Q67KF8), purQ (Q67KF7)
- Synechococcus elongatus (strain ATCC 33912 / PCC 7942 / FACHB-805) (Anacystis nidulans R2): purL (Q55041), purQ (Q31Q18)
- Synechococcus sp. (strain ATCC 27144 / PCC 6301 / SAUG 1402/1) (Anacystis nidulans): purL (Q5N1Y6), purQ (Q5N459)
- Synechococcus sp. (strain CC9605): purL (Q3ANP7), purQ (Q3AII4)
- Synechococcus sp. (strain CC9902): purL (Q3B100), purQ (Q3AYR1)
- Synechococcus sp. (strain JA-2-3B'a(2-13)) (Cyanobacteria bacterium Yellowstone B-Prime): purL (Q2JI39), purQ (Q2JPK0)
- Synechococcus sp. (strain JA-3-3Ab) (Cyanobacteria bacterium Yellowstone A-Prime): purL (Q2JQL7), purQ (Q2JWK2)
- Synechococcus sp. (strain WH7803): purL (A5GHL4)
- Synechocystis sp. (strain ATCC 27184 / PCC 6803 / Kazusa): purL (P72644), purQ (Q55843), purS (Q55842)
- Thermoanaerobacter pseudethanolicus (strain ATCC 33223 / 39E) (Clostridium thermohydrosulfuricum): purL (B0KBQ5)
- Thermoanaerobacter sp. (strain X514): purL (B0K3Q4)
- Thermobifida fusca (strain YX): purL (Q47TL8)
- Thermococcus gammatolerans (strain DSM 15229 / JCM 11827 / EJ3): purL (C5A4U6)
- Thermococcus kodakarensis (strain ATCC BAA-918 / JCM 12380 / KOD1) (Pyrococcus kodakaraensis (strain KOD1)): purL (Q5JFL7), purQ (Q5JFP4)
- Thermococcus sibiricus (strain DSM 12597 / MM 739): purL (C6A0I0)
- Thermomicrobium roseum (strain ATCC 27502 / DSM 5159 / P-2): purL (B9KZ38), purQ (B9KZ37)
- Thermoplasma acidophilum (strain ATCC 25905 / DSM 1728 / JCM 9062 / NBRC 15155 / AMRC-C165): purL (Q9HJA4), purQ (Q9HIM1)
- Thermoplasma volcanium (strain ATCC 51530 / DSM 4299 / JCM 9571 / NBRC 15438 / GSS1): purL (Q97BD5), purQ (Q97C36)
- Thermosynechococcus vestitus (strain NIES-2133 / IAM M-273 / BP-1): purL (Q8DIA7), purQ (Q8DGX5)
- Thermotoga maritima (strain ATCC 43589 / DSM 3109 / JCM 10099 / NBRC 100826 / MSB8): purL (Q9X0X3), purQ (Q9X0X2), purS (Q9X0X1)
- Thermus thermophilus (strain ATCC 27634 / DSM 579 / HB8): purL (Q5SMH8), purQ (Q5SI57)
- Thermus thermophilus (strain ATCC BAA-163 / DSM 7039 / HB27): purL (Q72IH7), purQ (Q72IH9)
- Treponema denticola (strain ATCC 35405 / DSM 14222 / CIP 103919 / JCM 8153 / KCTC 15104): purQ (Q73MV2)
- Trichormus variabilis (strain ATCC 29413 / PCC 7937) (Anabaena variabilis): purL (Q3M6Z4), purQ (Q3MG53)
- Tropheryma whipplei (strain TW08/27) (Whipple's bacillus): purL (Q83H66)
- Tropheryma whipplei (strain Twist) (Whipple's bacillus): purL (Q83FE8)
- Vibrio cholerae serotype O1 (strain ATCC 39315 / El Tor Inaba N16961): purL (Q9KTN2)
- Vibrio parahaemolyticus serotype O3:K6 (strain RIMD 2210633): purL (Q87RW0)
- Vibrio vulnificus (strain CMCP6): purL (Q8DF81)
- Vibrio vulnificus (strain YJ016): purL (Q7MN70)
- Wolinella succinogenes (strain ATCC 29543 / DSM 1740 / CCUG 13145 / JCM 31913 / LMG 7466 / NCTC 11488 / FDC 602W) (Vibrio succinogenes): purL (Q7M9L5), purQ (Q7M9X7)
- Xanthomonas campestris pv. campestris (strain ATCC 33913 / DSM 3586 / NCPPB 528 / LMG 568 / P 25): purL (Q8PCQ7)
- Xanthomonas citri pv. citri (strain 306): purL (Q8PGR7)
- Xylella fastidiosa (strain 9a5c): purL (Q9PDF6)
- Xylella fastidiosa (strain Temecula1 / ATCC 700964): purL (Q87DN2)
- Yersinia pestis: purL (Q8ZCQ2)
- Yersinia pestis bv. Antiqua (strain Antiqua): purL (Q1C5E7)
- Yersinia pestis bv. Antiqua (strain Nepal516): purL (Q1CKD2)
- Yersinia pseudotuberculosis serotype I (strain IP32953): purL (Q667W1)
- Zymomonas mobilis subsp. mobilis (strain ATCC 31821 / ZM4 / CP4): purL (Q9REQ6), purQ (Q5NMA4)
